A drug group

This drug group is Fluorescein.
KEGG drug group DG01146

Members:
* D01261  Fluorescein (JAN/USP)  <JP>
* D02024  Fluorescein sodium (JP18/USP)  <JP/US>

Comment:
* ATC code: S01JA01
